dopamine,ascorbate:oxygen oxidoreductase (beta-hydroxylating)
KEGG reaction R02535

[Equation]
Dopamine + 2 Ascorbate + Oxygen <=> L-Noradrenaline + 2 Monodehydroascorbate + H2O

[Compounds]
H2O (C00001, H2O)
Oxygen (C00007, O2)
Ascorbate (C00072, C6H8O6)
L-Noradrenaline (C00547, C8H11NO3)
Monodehydroascorbate (C01041, C6H7O6)
Dopamine (C03758, C8H11NO2)

[Substrate-product pairs]
L-Noradrenaline / Dopamine (RC00741)

[Pathways]
Tyrosine metabolism (map00350)
Metabolic pathways (map01100)

[Modules]
Catecholamine biosynthesis, tyrosine => dopamine => noradrenaline => adrenaline (M00042)

[Enzymes]
dopamine beta-monooxygenase (EC 1.14.17.1)

[Orthologs]
dopamine beta-monooxygenase (DBH, K00503): human DBH

[Cross-references]
RHEA: 19120
